Pathway figure: In vitro study on role of σB protein in avian reovirus pathogenesis
Paper: In vitro study on role of σB protein in avian reovirus pathogenesis. Manas R. Praharaj, et al. Oncotarget. 2018 Apr 13;9(28):19569-19583. PMC5929409
Automatic matches of the figure's words to Homo sapiens gene names (unchecked): TLR4, TNFRSF1B, TLR2, WNT6, WNT7A, WNT3A, VEGFB, VEGFC, TNFRSF1A, TGFBR2, WNT8B, S100A8, S100A9, VEGFD, PGF, VEGFA, ANKH, TCF7L2, WNT4, WNT1, WNT10A, WNT5B, BMPR1A, PRKAB2, PRKAG2, PRKAG3, PRKAB1, PRKAG1, PRKAA1, PRKAA2, FZD6, ANXA2, BMP2, GDF2, WNT2, WNT3, WNT5A, CASP1, CASP2, WNT7B, WNT8A, WNT16, WNT10B, WNT11, WNT2B, WNT9A, WNT9B, MAPK11, MAPK13, MAPK12, RUNX2, ATF2, CREM, SMAD4, SMAD6, SOX9, SP7, LEF1, TCF7L1, TGFB1, TGFB2, TGFB3, FGF2, FGFR3, FZD10, FZD2, FZD5, FZD3, FZD1, FZD4, CASP5, CASP6, FZD7, FZD8, BMPR2, CASP12, CASP14, MAPK3, MAPK8, MAPK9, CASP3, CASP4, CREB3L3, CREB3L1, CASP7, CASP8, CASP9, CASP10, CREB3, CREB1, HDAC3, MAPK14, CREB3L4, ATF1, CREB3L2, TCF7, DDR2, ELF3, FADD, FGF18, GLI1, MAPK10, P2RX7, MAPK1, MMP9, NOS2, CREB5, FZD9

Caption: Delineated mechanism of osteoarthritis changes in response to σB protein (a) Pathway contains the differentially expressed genes related to ARV infected cells showing their mode of action and relation with each other in arthritis activation. (b) Predicted mechanism of arthritis induced by σB protein by NFkB pathway and the up and down regulation of closely related genes of NFkB network. Red colour indicates the upregulation of particular gene and green colour indicates the downregulation of particular gene. Blue line indicates leads to inhibition and orange line indicates lead to activation and orange line indicates “finding inconsistent with state of downstream molecule”.
